3',5'-cyclic di-GMP biosynthesis in Escherichia coli O157:H7

Class: Purine metabolism

Member: Probable diguanylate cyclase DgcF, gene dgcF (Z2181/Z2182), UniProt Q8XAZ4, EC 2.7.7.65
  2 GTP = 3',3'-c-di-GMP + 2 diphosphate [RHEA:24898]
  Cofactors: Mg(2+)
  Location: Cell membrane; Multi-pass membrane protein
  Evidence for the pathway: curator inference
Member: Probable diguanylate cyclase DgcI, gene dgcI (Z1058), UniProt Q8X6V3, EC 2.7.7.65
  2 GTP = 3',3'-c-di-GMP + 2 diphosphate [RHEA:24898]
  Cofactors: Mg(2+)
  Location: Cell membrane; Lipid-anchor
  Function: Catalyzes the synthesis of cyclic-di-GMP (c-di-GMP) via the condensation of 2 GTP molecules.
  Evidence for the pathway: curator inference
Member: Diguanylate cyclase DgcM, gene dgcM (Z2421), UniProt Q8X8Q3, EC 2.7.7.65
  2 GTP = 3',3'-c-di-GMP + 2 diphosphate [RHEA:24898]
  Cofactors: Mg(2+)
  Evidence for the pathway: by similarity
Member: Probable diguanylate cyclase DgcQ, gene dgcQ (Z3047), UniProt Q8XB92, EC 2.7.7.65
  2 GTP = 3',3'-c-di-GMP + 2 diphosphate [RHEA:24898]
  Cofactors: Mg(2+)
  Location: Cell inner membrane; Multi-pass membrane protein
  Function: Catalyzes the synthesis of cyclic-di-GMP (c-di-GMP) via the condensation of 2 GTP molecules (By similarity). Cyclic-di-GMP is a second messenger which controls cell surface-associated traits in bacteria. Involved in the regulation of cellulose production (By similarity).
  Evidence for the pathway: by similarity
Member: Diguanylate cyclase DosC, gene dosC (Z2219), UniProt P0AA90, EC 2.7.7.65
  2 GTP = 3',3'-c-di-GMP + 2 diphosphate [RHEA:24898]
  Cofactors: heme, Mg(2+)
